Organism: Mus musculus

Ligands in cell-cell communication lists:
1. Ptk7 (Inactive tyrosine-protein kinase 7): listed by ConnectomeDB2025; inferred from the human pair; PMID 37354459

Receptor: Adgrd1
Protein name: Adhesion G protein-coupled receptor D1